Organism: Homo sapiens
Source: HGNC, mainclass

Members (9):
PLA2G6, PNPLA1, PNPLA2, PNPLA3, PNPLA4, PNPLA5, PNPLA6, PNPLA7, PNPLA8

Category: Patatin like phospholipase domain containing